LTA (lymphotoxin alpha (TNF superfamily, member 1))
Signalling relations curated in SPIKE. Organism: Homo sapiens.

Downstream: LTA activates (+) TNFRSF1A by physical interaction [Dejardin 2002, PMID 12387745]
Interacts with: LGALS2 [PMID 15129282]; TNFRSF14 (IP) [PMID 9462508, 16189514]; TNFRSF1A (IP) [PMID 16189514]; TUBA1A (IP) [PMID 15129282]